Pathway: L-arginine degradation via AST pathway
Organism: Acinetobacter baumannii (strain ACICU)

Class: Amino-acid degradation

Sub-pathway: L-glutamate and succinate from L-arginine
Step 2 of 5: N-succinylarginine dihydrolase, gene astB (ACICU_03331), UniProt B2HZS3, EC 3.5.3.23
  N(2)-succinyl-L-arginine + 2 H2O + 2 H(+) = N(2)-succinyl-L-ornithine + 2 NH4(+) + CO2 [RHEA:19533]
  Evidence for the pathway: by sequence model
Step 5 of 5: Succinylglutamate desuccinylase, gene astE (ACICU_03330), UniProt B2HZS2, EC 3.5.1.96
  N-succinyl-L-glutamate + H2O = L-glutamate + succinate [RHEA:15169]
  Cofactors: Zn(2+)
  Function: Transforms N(2)-succinylglutamate into succinate and glutamate.
  Evidence for the pathway: by sequence model
